Pathway: glycosylphosphatidylinositol-anchor biosynthesis
Organism: Aspergillus nidulans (strain FGSC A4 / ATCC 38163 / CBS 112.46 / NRRL 194 / M139) (Emericella nidulans)

Class: Glycolipid biosynthesis

Member: GPI mannosyltransferase 3, gene gpi10, UniProt Q5BCB9, EC 2.4.1.-
  Location: Endoplasmic reticulum membrane; Multi-pass membrane protein
  Function: Mannosyltransferase involved in glycosylphosphatidylinositol-anchor biosynthesis. Transfers the third mannose to Man2-GlcN-acyl-PI during GPI precursor assembly (By similarity).
Member: GPI mannosyltransferase 1, gene gpi14, UniProt Q5B7W0, EC 2.4.1.-
  Location: Endoplasmic reticulum membrane; Multi-pass membrane protein
  Function: Mannosyltransferase involved in glycosylphosphatidylinositol-anchor biosynthesis. Transfers the first alpha-1,4-mannose to GlcN-acyl-PI during GPI precursor assembly. Required for cell wall integrity (By similarity).
Member: GPI-anchored wall transfer protein 1, gene gwt1, UniProt Q5BF53, EC 2.3.-.-
  Location: Endoplasmic reticulum membrane; Multi-pass membrane protein
  Function: Probable acetyltransferase, which acetylates the inositol ring of phosphatidylinositol during biosynthesis of GPI-anchor.
Member: GPI ethanolamine phosphate transferase 1, gene mcd4, UniProt Q5AXD1, EC 2.-.-.-
  Location: Endoplasmic reticulum membrane; Multi-pass membrane protein
  Function: Ethanolamine phosphate transferase involved in glycosylphosphatidylinositol-anchor biosynthesis. Transfers ethanolamine phosphate to the first alpha-1,4-linked mannose of the glycosylphosphatidylinositol precursor of GPI-anchor (By similarity).
Member: Protein pbn1, gene pbn1, UniProt Q5BB40
  Location: Endoplasmic reticulum membrane; Single-pass type III membrane protein
  Function: Required for proper folding and/or the stability of a subset of proteins in the endoplasmic reticulum. Component of glycosylphosphatidylinositol-mannosyltransferase 1 which transfers the first of the 4 mannoses in the GPI-anchor precursors during GPI-anchor biosynthesis. Probably acts by stabilizing the mannosyltransferase gpi14 (By similarity).
Member: GPI mannosyltransferase 4, gene smp3, UniProt Q5BAX7, EC 2.4.1.-
  Location: Endoplasmic reticulum membrane; Multi-pass membrane protein
  Function: Alpha-1,2-mannosyltransferase involved in glycosylphosphatidylinositol-anchor biosynthesis. Transfers a fourth mannose to trimannosyl-GPIs during GPI precursor assembly. The presence of a fourth mannose in GPI is essential in fungi (By similarity).
